Pathway figure: Recent Advances in the Endogenous Brain Renin-Angiotensin System and Drugs Acting on It
Paper: Recent Advances in the Endogenous Brain Renin-Angiotensin System and Drugs Acting on It. Aswar Urmila, et al. J Renin Angiotensin Aldosterone Syst. 2021;2021:9293553. PMC8651430, F2
Text mining of the figure suggests these Homo sapiens genes: ACE, 100187907, ACE2
Text mining of the figure suggests these Mus musculus genes: Ad, da, Ace, Ace2, Ltp

Caption: Function of angiotensin receptors in central nervous system-related disorders. Overview of brain RAS demonstrating the formation of its component in periphery and in the CNS. The diagram represents the specific converting enzymes involved for the conversion AGT to Ang IV, their receptors, and their role in various CNS disorders and protection. The RAS pathway initiates by conversion of angiotensinogen from the liver to Ang I in the lungs by sequential action of enzymes and prorenin-renin which also acts on a specific prorenin receptor. Ang I in the presence of ACE is further converted to Ang II, which gets fragmented into biological active form Ang III and IV which further acts on AT1, AT2, AT4, and MasR. The AT1 activation results in stress, neuroinflammation, and stroke. This effect is counteracted by the Ang II/AT2R and Ang (1-7)/MasR signaling pathway resulting in decrease in inflammatory cytokines and reduced ROS contributing to neuroprotection and cell proliferation. Specific inhibitors like ARBs, ACEI, and renin inhibitors have demonstrated to improve the pathological conditions. Abbreviations: Ang I: angiotensin I; Ang II: angiotensin II; Ang III: angiotensin III; Ang IV: angiotensin IV; ACE: angiotensin-converting enzyme; ACE 2: angiotensin-converting enzyme; APA: aminopeptidase A; APB: aminopeptidase B; APN: aminopeptidase N; MasR: Mas receptor; AT1: angiotensin receptor subtype 1; AT2: angiotensin receptor subtype 2; AT4: angiotensin receptor subtype 4; PD: Parkinson's disease; AD: Alzheimer's disease.
